The Os-9 Quality Control (ERAD) Protein (Os-9) Family (TC 8.A.67)

Transporter Classification Database family. Class 8: Accessory Factors Involved in Transport; subclass 8.A: Auxiliary transport proteins.

Os9 is a lectin which functions in endoplasmic reticulum (ER) quality control and ER-associated degradation (ERAD). May bind terminally misfolded non-glycosylated proteins as well as improperly folded glycoproteins, retain them in the ER, and transfer them to the ubiquitination machinery to promote their degradation. Probable transport protein targets include TRPV4.6 (TC# 1.A.4.2.5) (Wang et al. 2007) and KNCC2 (2.A.30.1.1) (Seaayfan et al. 2015). The Os-9 protein of humans contains a PRKCSH domain which is similar to a region found in the beta-subunit of glucosidase II, which is also known as protein kinase C substrate 80K-H (PRKCSH). The beta subunit is required for the solubility and stability of the heterodimeric enzyme, and is involved in retaining the enzyme within the endoplasmic reticulum. Mutations in the gene coding for PRKCSH have been found to be involved in the development of autosomal dominant polycystic liver disease (ADPLD). This family also includes an ER sensor for misfolded glycoproteins and is therefore likely to be a generic sugar binding domain (25692846).